Curated chemical-gene interactions, Comparative Toxicogenomics Database
Organism: Homo sapiens

The compound results in decreased expression of protein:
- BCL2, CCNB1, CDC25C, CDK1 (PMID 32877639)
- CDH2, FN1, VIM (PMID 26701723)

The compound results in increased expression of protein:
- BCL2, BID, CASP8 (PMID 26295969)
- BAX, CDKN1A (PMID 32877639)
- CDH1 (PMID 26701723)

The compound results in increased expression of mRNA:
- BAX, BID, FADD (PMID 26295969)

The compound results in increased cleavage of protein:
- CASP3, CASP9, PARP1 (PMID 32877639)

The compound results in decreased phosphorylation of protein:
- AKT1, GSK3B (PMID 32877639)

Interactions in context:
- 2-(4-morpholinyl)-8-phenyl-4H-1-benzopyran-4-one promotes the reaction [the compound results in decreased phosphorylation of AKT1 protein] (PMID 32877639)
- 2-(4-morpholinyl)-8-phenyl-4H-1-benzopyran-4-one promotes the reaction [the compound results in increased expression of BAX protein] (PMID 32877639)
- 2-(4-morpholinyl)-8-phenyl-4H-1-benzopyran-4-one promotes the reaction [the compound results in decreased expression of BCL2 protein] (PMID 32877639)
- 2-(4-morpholinyl)-8-phenyl-4H-1-benzopyran-4-one promotes the reaction [the compound results in increased cleavage of CASP3 protein] (PMID 32877639)
- 2-(4-morpholinyl)-8-phenyl-4H-1-benzopyran-4-one promotes the reaction [the compound results in increased cleavage of CASP9 protein] (PMID 32877639)
- 2-(4-morpholinyl)-8-phenyl-4H-1-benzopyran-4-one promotes the reaction [the compound results in decreased expression of CCNB1 protein] (PMID 32877639)
- 2-(4-morpholinyl)-8-phenyl-4H-1-benzopyran-4-one promotes the reaction [the compound results in decreased expression of CDC25C protein] (PMID 32877639)
- [Doxorubicin co-treated with the compound] results in increased expression of CDH1 protein (PMID 26701723)
- TGFB1 protein affects the reaction [the compound results in increased expression of CDH1 protein] (PMID 26701723)
- [the compound results in increased susceptibility to Doxorubicin] which results in increased expression of CDH1 protein (PMID 26701723)
- [Doxorubicin co-treated with the compound] results in decreased expression of CDH2 protein (PMID 26701723)
- TGFB1 protein affects the reaction [the compound results in decreased expression of CDH2 protein] (PMID 26701723)
- [the compound results in increased susceptibility to Doxorubicin] which results in decreased expression of CDH2 protein (PMID 26701723)
- 2-(4-morpholinyl)-8-phenyl-4H-1-benzopyran-4-one promotes the reaction [the compound results in decreased expression of CDK1 protein] (PMID 32877639)
- 2-(4-morpholinyl)-8-phenyl-4H-1-benzopyran-4-one promotes the reaction [the compound results in increased expression of CDKN1A protein] (PMID 32877639)
- [Doxorubicin co-treated with the compound] results in decreased expression of FN1 protein (PMID 26701723)
- TGFB1 protein inhibits the reaction [the compound results in decreased expression of FN1 protein] (PMID 26701723)
- [the compound results in increased susceptibility to Doxorubicin] which results in decreased expression of FN1 protein (PMID 26701723)
- 2-(4-morpholinyl)-8-phenyl-4H-1-benzopyran-4-one promotes the reaction [the compound results in decreased phosphorylation of GSK3B protein] (PMID 32877639)
- 2-(4-morpholinyl)-8-phenyl-4H-1-benzopyran-4-one promotes the reaction [the compound results in increased cleavage of PARP1 protein] (PMID 32877639)
- [Doxorubicin co-treated with the compound] results in decreased activity of and results in decreased secretion of TGFB1 protein (PMID 26701723)
- TGFB1 protein inhibits the reaction [the compound results in decreased expression of VIM protein] (PMID 26701723)
- the compound results in decreased activity of and results in decreased secretion of TGFB1 protein (PMID 26701723)
- [the compound results in increased susceptibility to Doxorubicin] which results in decreased activity of and results in decreased secretion of TGFB1 protein (PMID 26701723)
- [Doxorubicin co-treated with the compound] results in decreased expression of VIM protein (PMID 26701723)
- [the compound results in increased susceptibility to Doxorubicin] which results in decreased expression of VIM protein (PMID 26701723)

Effects on cell and tissue processes:
- Doxorubicin promotes the reaction [the compound results in increased apoptotic process], in MCF-7 Cells (PMID 26701723)
- TGFB1 protein inhibits the reaction [Doxorubicin promotes the reaction [the compound results in increased apoptotic process]], in MCF-7 Cells (PMID 26701723)
- TGFB1 protein inhibits the reaction [the compound results in increased apoptotic process], in MCF-7 Cells (PMID 26701723)
- TGFB1 protein inhibits the reaction [[the compound results in increased susceptibility to Doxorubicin] which results in increased apoptotic process], in MCF-7 Cells (PMID 26701723)
- the compound results in increased apoptotic process, in HT29 Cells (PMID 32877639)
- the compound results in increased apoptotic process, in HCT116 Cells (PMID 32877639)
- the compound results in increased apoptotic process, in MCF-7 Cells (PMID 26701723)
- the compound results in increased apoptotic process, in HeLa Cells (PMID 26295969)
- [the compound results in increased susceptibility to Doxorubicin] which results in increased apoptotic process, in MCF-7 Cells (PMID 26701723)
- [Doxorubicin co-treated with the compound] results in decreased cell migration, in MCF-7 Cells (PMID 26701723)
- TGFB1 protein inhibits the reaction [the compound results in decreased cell migration], in MCF-7 Cells (PMID 26701723)
- the compound results in decreased cell migration, in MCF-7 Cells (PMID 26701723)
- [the compound results in increased susceptibility to Doxorubicin] which results in decreased cell migration, in MCF-7 Cells (PMID 26701723)
- TGFB1 protein inhibits the reaction [the compound results in decreased cellular metabolic process], in MCF-7 Cells (PMID 26701723)
- the compound promotes the reaction [Doxorubicin results in decreased cellular metabolic process], in MCF-7 Cells (PMID 26701723)
- the compound promotes the reaction [Doxorubicin results in decreased cellular metabolic process], in Breast, Tumor Cells, Cultured (PMID 26701723)
- the compound promotes the reaction [Paclitaxel results in decreased cellular metabolic process], in MCF-7 Cells (PMID 26701723)
- the compound results in decreased cellular metabolic process, in HT29 Cells (PMID 32877639)
- the compound results in decreased cellular metabolic process, in HCT116 Cells (PMID 32877639)
- the compound results in decreased cellular metabolic process, in MCF-7 Cells (PMID 26701723)
- the compound results in decreased cellular metabolic process, in Breast, Tumor Cells, Cultured (PMID 26701723)
- the compound results in decreased cellular metabolic process, in HeLa Cells (PMID 26295969)
- the compound results in decreased cellular metabolic process, in HaCaT Cells (PMID 26295969)
- [the compound results in increased susceptibility to Doxorubicin] which results in decreased cellular metabolic process, in MCF-7 Cells (PMID 26701723)
- [the compound results in increased susceptibility to Doxorubicin] which results in decreased cellular metabolic process, in Breast, Tumor Cells, Cultured (PMID 26701723)
- [the compound results in increased susceptibility to Paclitaxel] which results in decreased cellular metabolic process, in MCF-7 Cells (PMID 26701723)
- the compound results in increased cellular response to DNA damage stimulus, in HeLa Cells (PMID 26295969)
- [the compound results in increased negative regulation of mitotic cell cycle] which results in increased G2/M transition of mitotic cell cycle, in HT29 Cells (PMID 32877639)
- [the compound results in increased negative regulation of mitotic cell cycle] which results in increased G2/M transition of mitotic cell cycle, in HCT116 Cells (PMID 32877639)
- the compound results in increased negative regulation of mitotic cell cycle, in HT29 Cells (PMID 32877639)
- the compound results in increased negative regulation of mitotic cell cycle, in HCT116 Cells (PMID 32877639)
- the compound affects regulation of mitochondrial membrane potential, in HeLa Cells, Mitochondrial Membranes (PMID 26295969)

Compound: ZH-2 compound (MeSH C000625668)
